hydrogen production VIII (MetaCyc pathway; reactions matched in BKMS-react)

- hydrogen dehydrogenase (NADP+) (EC 1.12.1.3); ferredoxin hydrogenase (EC 1.12.7.2);  (EC 1.12.99); hydrogenase (acceptor) (EC 1.12.99.6) [Escherichia coli K-12 hyaB, hybC, hyaA, hybO]: H2 + oxidized ferredoxin = reduced ferredoxin + 2 H+
   note: natural substrates, generic, protein
   ids: KEGG R00019; MetaCyc HYDROG-RXN; BRENDA BR40489
Gene names in square brackets are Swiss-Prot proteins with that EC number.